# ArgR regulon

Organism: Haemophilus influenzae Rd KW20
Source: RegPrecise 3
Regulator type: Transcription factor
Regulation mode: repressor (activator)
Size: 7 genes in 3 operons
Method: comparative genomics reconstruction; positions are relative to the first gene's start codon

Regulated operons:
- argH. Sites: TATGAATAAATATGCACA at -55 (score 4.9); ATAGAATAATTAATTAAA at -34 (score 4.9). Genes: argH (HI0811): Argininosuccinate lyase (EC 4.3.2.1).
- argR-yfcH. Site: AGTGAATTTTTATGCAAT at -51 (score 5). Genes: argR (HI1209): Arginine metabolism transcriptional regulator ArgR; yfcH (HI1208): Conserved hypothetical protein.
- artP-artI-artQ-artM. Sites: TGGGATTTTTTATTAATA at -82 (score 3.7); CTTGCATAATTATGCATA at -61 (score 5). Genes: artP (HI1180): Arginine ABC transporter, ATP-binding protein; artI (HI1179): Arginine ABC transporter, substrate-binding protein ArtI; artQ (HI1178): Arginine ABC transporter, permease protein 1; artM (HI1177): Arginine ABC transporter, permease protein 2.

Biological process: Arginine biosynthesis
Effector: Arginine
Regulator family: ArgR
Regulator locus tag: HI1209
Regulog: ArgR - Pasteurellales
